Rpl36al (MGI:MGI:1913733)
GO-CAM causal activity model. Organism: Mus musculus.

Annotated activities:
- Rpl36al acts causally upstream of or within obsolete response to organic substance [direct assay: PMID 18400104]
- Rpl36al acts causally upstream of or within response to retinoic acid (occurs in stem cell; occurs in embryo) [direct assay: PMID 18400104]